MNXR133030: alcohol dehydrogenase (NADP(+))

Reaction: H(+) (MNXM1) + NADPH (MNXM738702) + 3-chlorobenzaldehyde (MNXM8103) = NADP(+) (MNXM5) + (3-Chlorophenyl)methanol (MNXM8104)
Mass and charge balanced.
EC numbers: 1.1.1.2 (alcohol dehydrogenase (NADP(+))); 1.1.1.21 (aldose reductase)

The same reaction in each source database:
- SABIO-RK 6889: H+ + NADPH + 3-Chlorobenzaldehyde = NADP+ + 3-Chlorobenzyl alcohol
